Pathway figure: Phosphorylation of Threonine 794 on Tie1 by Rac1/PAK1 Reveals a Novel Angiogenesis Regulatory Pathway
Paper: Phosphorylation of Threonine 794 on Tie1 by Rac1/PAK1 Reveals a Novel Angiogenesis Regulatory Pathway. Jessica L. Reinardy, et al. PLoS One. 2015;10(10):e0139614. PMC4593579, Fig 6
Possible Homo sapiens genes, matched automatically to the figure's text: RASA1, RAC2, VEGFD, TIE1, RAC1, KDR, SLC2A4RG, PAK4, PAK1, PGF, RHOG, VEGFB, PAK5, VEGFC, RAC3, FLT4, PAK6, FLT1, VEGFA, PAK3, PAK2

Caption: 1) Angiogenic stimuli (e.g., extracellular matrix (ECM)-mediated integrin activation, VEGF stimulation, etc.) induce Rac1 activation (Rac1-GTP). 2) Rac1-GTP activates PAK1, resulting in PAK1 autophosphorylation. 3) PAK1 phosphorylates Tie1 on T794. 4) Rac1 associates with Tie1-pT794. 5) Rac1 association with Tie1 facilitates interaction with effector molecules that either stabilize it in its active GTP-bound form or mediate GTP hydrolysis and subsequent Rac1 inactivation. Mutation of Tie1-T794 therefore disrupts Rac1 signaling and inhibits proper angiogenesis and capillary morphogenesis.
